Reaction: H(+) (MNXM1) + NADPH (MNXM738702) + 2,3-dioxo-L-gulonate (MNXM741619) = NADP(+) (MNXM5) + 3-dehydro-L-gulonate (MNXM736)
Mass and charge balanced.
Compounds:
- H(+) (MNXM1; mnx:PROTON), H, charge 1, SMILES [H+]
- NADPH (MNXM738702; chebi:57783), C21H26N7O17P3, charge -4, SMILES NC(=O)C1=CN([C@@H]2O[C@H](COP(=O)([O-])OP(=O)([O-])OC[C@H]3O[C@@H](N4C=NC5=C4N=CN=C5N)[C@H](OP(=O)([O-])[O-])[C@@H]3O)[C@@H](O)[C@H]2O)C=CC1
- 2,3-dioxo-L-gulonate (MNXM741619; chebi:57441), C6H7O7, charge -1, SMILES O=C([O-])C(=O)C(=O)[C@H](O)[C@@H](O)CO
- NADP(+) (MNXM5; chebi:58349), C21H25N7O17P3, charge -3, SMILES NC(=O)C1=CC=C[N+]([C@@H]2O[C@H](COP(=O)([O-])OP(=O)([O-])OC[C@H]3O[C@@H](N4C=NC5=C4N=CN=C5N)[C@H](OP(=O)([O-])[O-])[C@@H]3O)[C@@H](O)[C@H]2O)=C1
- 3-dehydro-L-gulonate (MNXM736; chebi:57655), C6H9O7, charge -1, SMILES O=C([O-])[C@@H](O)C(=O)[C@H](O)[C@@H](O)CO

The same reaction in each source database:
- BiGG: 3-Dehydro-L-gulonate + Nicotinamide adenine dinucleotide phosphate = 2,3-Dioxo-L-gulonate + H+ + Nicotinamide adenine dinucleotide phosphate - reduced
- KEGG: 3-Dehydro-L-gulonate + NADP+ <=> (4R,5S)-4,5,6-Trihydroxy-2,3-dioxohexanoate + NADPH + H+
- Rhea: 3-dehydro-L-gulonate + NADP(+) = 2,3-dioxo-L-gulonate + NADPH + H(+)
- ModelSEED: NADP + 3-Dehydro-L-gulonate = NADPH + H+ + 2,3-Dioxo-L-gulonate
- VMH: Nicotinamide adenine dinucleotide phosphate + 3-dehydro-L-gulonate => Nicotinamide adenine dinucleotide phosphate - reduced + h + (4R,5S)-4,5,6-trihydroxy-2,3-dioxohexanoate

Names: 3-DEHYDRO-L-GULONATE-2-DEHYDROGENASE-RXN; 3-dehydro-L-gulonate:NADP+ 2-oxidoreductase; 3-Dehydro-L-gulonate:NADP+ 2-oxidoreductase; 3-dehydro-L-gulonate 2-dehydrogenase; 3-dehydro-L-gulonate:NAD(P)+ 2-oxidoreductase; 3-keto-L-gulonate dehydrogenase; 3-ketogulonate dehydrogenase; R02639
EC numbers: 1.1.1.130 (3-dehydro-L-gulonate 2-dehydrogenase)
Source identifiers: BiGG DOGULND, KEGG R02639, Rhea 21928, ModelSEED rxn01912, VMH 3DGUR
MetaNetX MNXR107636
